EC 2.4.1.95: bilirubin-glucuronoside glucuronosyltransferase (BRENDA)
Reaction: 2 bilirubin-glucuronoside = bilirubin + bilirubin-bisglucuronoside
Class: Transferases > Glycosyltransferases > Hexosyltransferases
Synonyms: bilirubin glucuronoside glucuronosyltransferase, bilirubin monoglucuronide transglucuronidase, glucuronosyltransferase, bilirubin glucuronoside, UDP-glucuronosyltransferase, UDP-glucuronosyltransferase 1A, UDP-glucuronosyltransferase 1A1, UGT 1A1, UGT 1A4, UGT 1A6, UGT1A1, UGT1A10A, UGT1A10B, UGT1A2A, UGT1A4, UGT1A5A, UGT1A5B, UGT1A6, UGT1A7, UGT1A8, UGT1A9